Organism: Homo sapiens

Receptors in cell-cell communication lists:
- NR3C2 (Mineralocorticoid receptor): listed by MetaLinksDB; metabolite binding; score 594

Ligand: 11beta-Hydroxyprogesterone